Regulon: PtxS regulon
Species: Burkholderia pseudomallei K96243
Database: RegPrecise 3
Biological process: 2-ketogluconate utilization
Effector: 2-keto-D-gluconate
Regulator family: LacI
Regulator locus tag: BPSL1578
Regulog: PtxS - Burkholderia
Regulator type: Transcription factor
Regulation mode: repressor
Size: 4 genes in 1 operons
Method: comparative genomics reconstruction; positions are relative to the first gene's start codon

Regulated operons:
Operon kguE-kguK-kguT-kguD
  Site: GAATGGAACCGGTTCCATTT at -61 (score 6.9)
  kguE (BPSL1574): Predicted epimerase/isomerase
  kguK (BPSL1575): 2-ketogluconate kinase (EC 2.7.1.13)
  kguT (BPSL1576): 2-ketogluconate transporter
  kguD (BPSL1577): 2-ketogluconate 6-phosphate reductase (EC 1.1.1.43)
